steroid C-25 hydroxylase
EC 1.17.99.10
Class: Oxidoreductases > Acting on CH or CH2 groups > With unknown physiological acceptors
Systematic name: cholest-4-en-3-one:acceptor oxidoreductase (25-hydroxylating)
Also called: s25dA1 (gene name); s25dA1B3 (gene name); s25dA1C3 (gene name); cholesterol C-25 dehydrogenase; steroid C-25 dehydrogenase

Reaction
  cholest-4-en-3-one + acceptor + H2O = 25-hydroxycholest-4-en-3-one + reduced acceptor

Reactions in KEGG
  Cholest-4-en-3-one + Acceptor + H2O <=> 25-Hydroxycholest-4-en-3-one + Reduced acceptor (R12677)

Substrates
  cholest-4-en-3-one; acceptor; H2O

Products
  25-hydroxycholest-4-en-3-one; reduced acceptor

Comment
  The enzyme, characterized from the bacterium Sterolibacterium denitrificans, participates in the anaerobic degradation of cholesterol. The enzyme can accept several substrates including vitamin D3. The enzyme contains a bis(guanylyl molybdopterin) cofactor, five [Fe-S] clusters, and one heme b. cf. EC 1.14.99.38, cholesterol 25-monooxygenase, an oxygen-requiring eukaryotic enzyme that catalyses a similar transformation.

Orthologs
  steroid C-25 hydroxylase beta subunit (s25dB, K24714)
  steroid C-25 hydroxylase alpha subunit (s25dA, K24713)

History
  EC 1.17.99.10 created 2020

References
  Dermer J and Fuchs G. Molybdoenzyme that catalyzes the anaerobic hydroxylation of a tertiary carbon atom in the side chain of cholesterol. J Biol Chem 287:36905-16 (2012) PMID:22942275
  Rugor A et al. Regioselective hydroxylation of cholecalciferol, cholesterol and other sterol derivatives by steroid C25 dehydrogenase. Appl Microbiol Biotechnol 101:1163-1174 (2017) PMID:27726023
  Rugor A et al. Reaction mechanism of sterol hydroxylation by steroid C25 dehydrogenase - Homology model, reactivity and isoenzymatic diversity. J Inorg Biochem 173:28-43 (2017) PMID:28482186
  Jacoby C et al. Four Molybdenum-Dependent Steroid C-25 Hydroxylases: Heterologous Overproduction, Role in Steroid Degradation, and Application for 25-Hydroxyvitamin D3 Synthesis. mBio 9:e00694-18 (2018) PMID:29921665
